Organism: Homo sapiens
Source: HGNC, mainclass

Members (5):
1. AADAC, AADACL2, AADACL3, AADACL4, NCEH1

Category: Arylacetamide deacetylase family